MNXR183223: reaction in the MetaNetX namespace

Reaction: (GlcA)2(GlcN)1(GlcNAc)1(LIdoA)1(S)4 (MNXM174052) = H2O (WATER)
Not balanced or not checked.
Compounds:
- (GlcA)2(GlcN)1(GlcNAc)1(LIdoA)1(S)4 (MNXM174052; seedM:cpd21726)
- H2O (WATER; mnx:WATER), H2O, charge 0, SMILES [H]O[H]

The same reaction in each source database:
- ModelSEED rxn39867: H2O = (GlcA)2(GlcN)1(GlcNAc)1(LIdoA)1(S)4
